The anabolism of Beta-alanine via the propionate pathway
The Synthesis and Role of β-Alanine in Plants. Anutthaman Parthasarathy, et al. Front Plant Sci. 2019;10:921. PMC6657504, Figure 3

The anabolism of β-alanine via the propionate pathway. The enzymes shown in the figure correspond to the following EC numbers: propionate CoA ligase = [EC 6.2.1.17]; medium chain acyl-CoA dehydrogenase = [EC 1.3.8.7]; 3-hydroxypropionyl-CoA dehydratase = [EC 4.2.1.116]; 3-hydroxypropionyl-CoA hydrolase = [EC 3.1.2.4]; 3-hydroxypropionate dehydrogenase = [EC 1.1.1.59], and β-alanine-pyruvate transaminase = [EC 2.6.1.18].

Candidate Homo sapiens genes, from OCR of the figure and alias matching: MFAP1
